Organism: Homo sapiens
Source: PhosphoSitePlus regulatory sites

Modified sites with a known effect (4):
- S346 phosphorylation: LRRDVQVsDRVRSIA | function: receptor internalization, induced; receptor desensitization, induced | process: signaling pathway regulation | PMID 30914485
- S351 phosphorylation: QVSDRVRsIAKDVAL | function: receptor internalization, induced; receptor desensitization, induced | process: signaling pathway regulation | PMID 30914485
- T362 phosphorylation: DVALACKtSETVPRP | function: receptor internalization, induced; receptor desensitization, induced | process: signaling pathway regulation | PMID 30914485
- S363 phosphorylation: VALACKTsETVPRPA | function: receptor internalization, induced; receptor desensitization, induced; phosphorylation | process: signaling pathway regulation | PMID 23086955; 30914485

Protein: OPRL1 (opioid related nociceptin receptor 1)
Protein type: GPCR, family 1; Membrane protein, integral; Membrane protein, multi-pass; Receptor, GPCR
UniProt: P41146
